# RPS6KA1

Organism: Mus musculus
Source: iPTMnet
Note: the organism is that of the substrates

Substrates (phosphorylation sites) (5):
- Bad (BCL2-associated agonist of cell death): S112 (UniProt); S136 (UniProt); PMID 10611223
- Cebpb (CCAAT/enhancer binding protein beta): T188 (UniProt); T217 (UniProt); PMID 15985551, 10635333
- Eif4b (eukaryotic translation initiation factor 4B): S406 (UniProt); S422 (UniProt); PMID 19131326, 21183079
- Rptor (regulatory associated protein of MTOR, complex 1): S722 (UniProt); PMID 18439900
- Stk11 (serine/threonine kinase 11): S431 (UniProt); PMID 10642527
